Organism: Homo sapiens
Source: CellChatDB v2

Ligand -> receptor pairs (+ joins subunits):
- GRP -> GRPR (secreted signaling; KEGG: hsa04080)
- NMB -> NMBR (secreted signaling; KEGG: hsa04080)

Ligand-side genes: GRP (Gastrin-releasing peptide); NMB (Neuromedin-B)
Receptor genes: GRPR (Gastrin-releasing peptide receptor); NMBR (Neuromedin-B receptor)

Signalling family: GPR signalling